Type: protein
Organism: Homo sapiens

Targets:
[this protein] destabilizes LEF1 by polyubiquitination. PMID 16714285
[this protein] destabilizes TCF7L2 by polyubiquitination. PMID 16714285
[this protein] destabilizes RAD51D by ubiquitination. PMID 27161866

Regulator: RNF138
Identifier: Q8WVD3
Protein name: E3 ubiquitin-protein ligase RNF138